Clec2g (MGI:MGI:1918059)
GO-CAM causal activity model. Organism: Mus musculus.

Annotated activities:
- Clec2g acts causally upstream of or within negative regulation of osteoclast differentiation [PMID 12374791]
- Clec2g has natural killer cell lectin-like receptor binding; input Klrb1 [PMID 21409442]
- Clec2g has natural killer cell lectin-like receptor binding; input Klrb1f [PMID 21409442]
Other statements:
- Clec2g (located in extracellular region) [PMID 12374791]